Organism: Mus musculus
Source: miRTarBase
Content: experimentally tested microRNA to target interactions; genes are those of the organism named

Weak evidence from HITS-CLIP聽, PMID 24038734 (2):
- Zfp618 (zinc finger protein 618)
- Serpine1 (serine (or cysteine) peptidase inhibitor, clade E, member 1)

microRNA: hsa-miR-4733-3p
